# aconitine
Type: natural product

Targets:
Nav1.2 [Scn2a] (activator, partial agonist; pKd 5.9; rat; PMID 6114956)
Nav1.5 [SCN5A] (activator, partial agonist; human; PMID 11826163, 2433183)